NLRP3 inflammasome activation and cell death
NLRP3 inflammasome activation and cell death. Yi Huang, et al. Cell Mol Immunol. 2021 Sep;18(9):2114-2127. PMC8429580, F1

Mechanisms of canonical, noncanonical, and alternative NLRP3 inflammasome activation. (Left) Canonical NLRP3 inflammasome activation requires two steps: the priming step and the activation step. During the priming step, the ligands of toll-like receptors (TLRs), NOD-like receptors (NLRs), and cytokine receptors induce the expression of pro-IL-1β and NLRP3 via the myd88-NF-κB pathway. During the activation step, a wide variety of PAMPs or DAMPs promote NLRP3 inflammasome sassembly by multiple molecular and cellular events, such as K+ efflux, Cl− efflux, mitochondrial dysfunction, reactive oxygen species (ROS) release, mitochondrial DNA (mtDNA) production, and lysosomal disruption. Once the NLRP3 inflammasome is assembled and activated, it induces pro-caspase-1 self-cleavage and activation, which results in the maturation of the proinflammatory cytokines interleukin 1β (IL-1β) and interleukin 18 (IL-18). In addition, activated caspase-1 also cleaves gasdermin D (GSDMD) and releases its N-terminal domain, which transfers to the cell membrane and forms pores, mediating the release of cellular contents, including the inflammatory cytokines IL-1β and IL-18, and inducing a type of inflammatory cell death known as pyroptosis. (Middle) Noncanonical NLRP3 inflammasome activation is initiated by cytosolic LPS, which can be recognized by caspase-11 in mice (or caspase-4 and caspase-5 in human) via direct interactions, resulting in caspase-11 autoproteolysis and activation. Then, activated caspase-11 opens the pannexin-1 channel to induce K+ efflux, resulting in canonical NLRP3 inflammasome activation and IL-1β and IL-18 maturation. In parallel, activated caspase-11 also cleaves GSDMD to induce membrane pore formation and pyroptosis, which contribute to IL-1β and IL-18 release. (Right) Alternative NLRP3 inflammasome activation only requires a single signal. TLR ligands alone are sufficient to activate the NLRP3 inflammasome in human and porcine monocytes via the TLR4–TRIF–RIPK1–FADD–CASP8 signaling axis, which cannot induce K+ efflux, ASC speck formation, or pyroptosis

Text mining of the figure suggests these Homo sapiens genes: MYD88, TLR4, NLRP3, GSDMD, FADD
